Organism: Capsicum chinense (Scotch bonnet) (Bonnet pepper)

Sub-pathway: 2-dehydro-3-deoxy-D-gluconate from pectin
Step 1 of 5: Pectinesterase, UniProt P86085, EC 3.1.1.11
  [(1->4)-alpha-D-galacturonosyl methyl ester](n) + n H2O = [(1->4)-alpha-D-galacturonosyl](n) + n methanol + n H(+) [RHEA:22380]
  Location: Secreted, cell wall

Pathway: pectin degradation (glycan metabolism) in Capsicum chinense (Scotch bonnet) (Bonnet pepper).
